Organism: Mus musculus

Receptors in cell-cell communication lists:
- Il1r1 (Interleukin-1 receptor type 1): listed by Baccin 2020, Cain 2020, CellTalkDB, ConnectomeDB2025, Ding 2016, NicheNet v1, OmniPath ligrecextra, Skelly 2018; inferred from the human pair; inhibition; Interleukin; secreted ligand; curators' verdict: correct; PMID 22425556, 9062194, 11641511, 17145710, 33961781, 2876877, 24332029, 7589429, 8142597, 20959797
- Il1r2 (Interleukin-1 receptor type 2): listed by Baccin 2020, Cain 2020, CellTalkDB, ConnectomeDB2025, Ding 2016, NicheNet v1, OmniPath ligrecextra, Skelly 2018; inferred from the human pair; stimulation; Interleukin; secreted ligand; curators' verdict: correct; PMID 1834644, 7878046, 1833184, 24332029, 20959797
- Il1rl2 (Interleukin-1 receptor-like 2): listed by Cain 2020, CellTalkDB, LIANA mouse consensus, OmniPath ligrecextra, Skelly 2018; PMID 22047735
- Il1a (Interleukin-1 alpha): listed by OmniPath ligrecextra; inhibition
- Il1b (Interleukin-1 beta): listed by OmniPath ligrecextra; inhibition
- Il1rap (Interleukin-1 receptor accessory protein): listed by OmniPath ligrecextra; inhibition
- Il2ra (Interleukin-2 receptor subunit alpha): listed by OmniPath ligrecextra; inhibition
- Il2rb (Interleukin-2 receptor subunit beta): listed by OmniPath ligrecextra; inhibition
- Il2rg (Cytokine receptor common subunit gamma): listed by OmniPath ligrecextra; inhibition

Ligand: Il1rn
Protein name: Interleukin-1 receptor antagonist protein